Pivalic Acid (anaerobic): biotransformation pathway (enviPath, EAWAG-BBD)

Pivalic acid is produced in large quantities by the pharmaceutical industry, and is thought to have minimal toxicity. However, the compound has been found to reduce the fertility of male hamsters ([http://www.ncbi.nlm.nih.gov/pubmed/9402252|Lewin et al., 1997]), and maternal consumption of pivalate in rats has been linked to a predisposition of adult offspring to develop insulin-resistance and obesity ([http://www.ncbi.nlm.nih.gov/pubmed/11665835|Ricciolini et al., 2001]). Numerous bacterial strains able to degrade pivalic acid have been isolated, including members of families Rhodocyclaceae, Comamonadaceae, and Oxalobacteraceae, , and two pathways were proposed ([http://www.ncbi.nlm.nih.gov/pubmed/12620885|Probian et al., 2003]). After activation with a CoA forming ligase, a pivalyl-CoA mutase is considered to isomerize the quarternary compound. In contrast to the originally proposed pathway, recent studies showed that 3-methylbutyryl-CoA is the product (Katja Zerbe and Jens Harder, personal communication, 2004). In an alternative pathway, strain PIV-34-1, a member of Oxalobacteraceae which is closely related to genus Herbaspirillum, is proposed to degrade pivalate via an anaerobic oxidation of the methyl group, with dimethylmalonate as the initial product ([http://www.ncbi.nlm.nih.gov/pubmed/12620885|Probian et al., 2003]).